Organism: Homo sapiens
Source: miRTarBase
Content: experimentally tested microRNA to target interactions; genes are those of the organism named

Weak evidence from HITS-CLIP, PMID 19536157 (5):
- ADAP2 (ArfGAP with dual PH domains 2)
- CALN1 (calneuron 1)
- FGD4 (FYVE, RhoGEF and PH domain containing 4)
- LRPAP1 (LDL receptor related protein associated protein 1)
- SFTPB (surfactant protein B)

Weak evidence from HITS-CLIP, PMID 23313552 (8):
- INTS7 (integrator complex subunit 7)
- SHISA9 (shisa family member 9)
- XKR9 (XK related 9)
- SGPL1 (sphingosine-1-phosphate lyase 1)
- PARP15 (poly(ADP-ribose) polymerase family member 15)
- SRXN1 (sulfiredoxin 1)
- FOLR1 (folate receptor alpha)
- HPSE (heparanase)

Weak evidence from HITS-CLIP, PMID 23824327 (9):
- AIPL1 (AIP like 1 HSP90 co-chaperone)
- ATF6 (activating transcription factor 6)
- DUXA (double homeobox A)
- INO80D (INO80 complex subunit D)
- KLHL3 (kelch like family member 3)
- MMAB (metabolism of cobalamin associated B)
- TLR6 (toll like receptor 6)
- YIPF4 (Yip1 domain family member 4)
- ZMYM1 (zinc finger MYM-type containing 1)

Weak evidence from HITS-CLIP, PMID 24906430 (6):
- ENDOD1 (endonuclease domain containing 1)
- FAM216B (family with sequence similarity 216 member B)
- FAM241A (family with sequence similarity 241 member A)
- MYBPC1 (myosin binding protein C1)
- OPHN1 (oligophrenin 1)
- RLN2 (relaxin 2)

Weak evidence from HITS-CLIP, PMID 27418678 (1):
- ZFP69B (ZFP69 zinc finger protein B)

Weak evidence from PAR-CLIP, PMID 20371350 (3):
ZNF763 TARDBP FXN

Weak evidence from PAR-CLIP, PMID 21572407 (1):
- MYZAP (myocardial zonula adherens protein)

Weak evidence from PAR-CLIP, PMID 22012620 (4):
- RBM43 (RNA binding motif protein 43)
- CHEK2 (checkpoint kinase 2)
- GJD3 (gap junction protein delta 3)
- ARHGEF17 (Rho guanine nucleotide exchange factor 17)

Weak evidence from PAR-CLIP, PMID 23446348 (4):
CEP89, MFN1, NDUFV3, XRCC6

Weak evidence from PAR-CLIP, PMID 23592263 (2):
- ZDHHC20 (zDHHC palmitoyltransferase 20)
- FOXN3 (forkhead box N3)

Weak evidence from PAR-CLIP, PMID 24398324 (1):
MCL1

Weak evidence from PAR-CLIP, PMID 26701625 (4):
RNPS1, ECE1, CD276, TPI1

Weak evidence from PAR-CLIP, PMID 27292025 (2):
- COX8A (cytochrome c oxidase subunit 8A)
- PCYOX1 (prenylcysteine oxidase 1)

microRNA: hsa-miR-7153-3p
